Ubiquinone biosynthesis in Drosophila virilis (Fruit fly)

Class: Cofactor biosynthesis

Member: Ubiquinone biosynthesis protein COQ4 homolog, mitochondrial, gene GJ13024, UniProt B4LE89, EC 4.1.1.130
  a 4-hydroxy-3-methoxy-5-(all-trans-polyprenyl)benzoate + H(+) = a 2-methoxy-6-(all-trans-polyprenyl)phenol + CO2 [RHEA:81179]
  Cofactors: Zn(2+)
  Location: Mitochondrion inner membrane; Peripheral membrane protein; Matrix side
  Evidence for the pathway: by sequence model
